yegS, phosphatidylglycerol kinase, metal-dependent (Escherichia coli K-12)
============================================================

Lipid-related gene in the LIPID MAPS Proteome Database (LMP007552). Gene ID 946626. UniProt P76407.

Synonyms: ECK2082; JW2070
Summary: Lipid kinase activity demonstrated in vitro; physiological role uncertain (Bakali, 2007). [More information is available at EcoGene: EG14367]. YegS is a lipid kinase with phosphatidylglycerol kinase activity in vitro . [More information is available at EcoCyc: G7123].
Biophysicochemical Properties: Kinetic parameters: KM=0.7 mM for phosphatidylglycerol; Vmax=29.7 nmol/min/mg enzyme; pH dependence: Optimum pH is 7.5. Active from pH 5 to 9.;
Cofactor: Name=Mg(2+); Xref=ChEBI:CHEBI:18420; Evidence={ECO:0000269 PubMed:17351295}; Name=Ca(2+); Xref=ChEBI:CHEBI:29108; Evidence={ECO:0000269 PubMed:17351295}; Note=Binds 1 Mg(2+) ion per subunit. Ca(2+) may be able to substitute. {ECO:0000269 PubMed:17351295};
Function: In vitro phosphorylates phosphatidylglycerol but not diacylglycerol; the in vivo substrate is unknown.
Similarity: Belongs to the diacylglycerol/lipid kinase family. YegS lipid kinase subfamily. {ECO:0000305}.
Similarity: Contains 1 DAGKc domain. {ECO:0000305}.
Subcellular Location: Cytoplasm {ECO:0000269 PubMed:17351295}.
Subunit: Monomer. {ECO:0000269 PubMed:16511327, ECO:0000269 PubMed:17351295}.
GO function: ATP binding (IEA); diacylglycerol kinase activity (IEA); lipid kinase activity (IDA); magnesium ion binding (IEA); NAD+ kinase activity (IEA)
GO process: lipid phosphorylation (IDA); phospholipid biosynthetic process (IEA); protein kinase C-activating G-protein coupled receptor signaling pathway (IEA)
GO component: cytoplasm (IEA)
Domains: ATP-NAD kinase-like domain; Diacylglycerol kinase, catalytic domain; Diacylglycerol/lipid kinase; Lip_kinase_YegS